Characterised fungal biosynthetic genes: arthripenoids (FunBGCs)

Organism: Nectria sp. Z14-w

Genes, in cluster order
- ntnG (AYO60867.1; 1985 aa, +): polyketide synthase NtnG